A KEGG ortholog group

Reactions catalysed:
- Carbazole + Oxygen + NADH + H+ <=> 2'-Aminobiphenyl-2,3-diol + NAD+ (R05414)
- Carbazole + NADPH + H+ + Oxygen <=> 2'-Aminobiphenyl-2,3-diol + NADP+ (R09512)

Pathways:
- Dioxin degradation (map00621)
- Metabolic pathways (map01100)
- Microbial metabolism in diverse environments (map01120)
- Degradation of aromatic compounds (map01220)

Modules:
- Carbazole degradation, carbazole => 2-oxopent-4-enoate + anthranilate (M00544)

Functional classification:
- Dioxygenases [br01602.html] > Dioxygenases in aromatic ring cleavage

This ortholog is carbazole 1,9a-dioxygenase ferredoxin reductase component.
KEGG ortholog K15753
Symbol: carAd

References:
- Sato SI et al. Identification and characterization of genes encoding carbazole 1,9a-dioxygenase in Pseudomonas sp. strain CA10. J Bacteriol 179:4850-8 (1997) PMID:9244274
